Chorismate biosynthesis in Pseudomonas syringae pv. syringae (strain B728a)

Class: Metabolic intermediate biosynthesis

Sub-pathway: chorismate from D-erythrose 4-phosphate and phosphoenolpyruvate
Step 2 of 7: 3-dehydroquinate synthase, gene aroB (Psyr_0409), UniProt Q4ZZE3, EC 4.2.3.4
  7-phospho-2-dehydro-3-deoxy-D-arabino-heptonate = 3-dehydroquinate + phosphate [RHEA:21968]
  Cofactors: Co(2+), Zn(2+), NAD(+)
  Location: Cytoplasm
  Evidence for the pathway: by sequence model
Step 3 of 7: 3-dehydroquinate dehydratase, gene aroQ (Psyr_4399), UniProt Q4ZN43, EC 4.2.1.10
  3-dehydroquinate = 3-dehydroshikimate + H2O [RHEA:21096]
  Function: Catalyzes a trans-dehydration via an enolate intermediate.
  Evidence for the pathway: by sequence model
Step 5 of 7: Shikimate kinase, gene aroK (Psyr_0408), UniProt Q4ZZE4, EC 2.7.1.71
  shikimate + ATP = 3-phosphoshikimate + ADP + H(+) [RHEA:13121]
  Cofactors: Mg(2+)
  Location: Cytoplasm
  Evidence for the pathway: by sequence model
Step 6 of 7: 3-phosphoshikimate 1-carboxyvinyltransferase, gene aroA (Psyr_0888), UniProt Q4ZY26, EC 2.5.1.19
  3-phosphoshikimate + phosphoenolpyruvate => 5-O-(1-carboxyvinyl)-3-phosphoshikimate + phosphate [RHEA:21256]
  Location: Cytoplasm
  Function: Catalyzes the transfer of the enolpyruvyl moiety of phosphoenolpyruvate (PEP) to the 5-hydroxyl of shikimate-3-phosphate (S3P) to produce enolpyruvyl shikimate-3-phosphate and inorganic phosphate.
  Evidence for the pathway: by sequence model
Step 7 of 7: Chorismate synthase, gene aroC (Psyr_1853), UniProt Q4ZVC2, EC 4.2.3.5
  5-O-(1-carboxyvinyl)-3-phosphoshikimate = chorismate + phosphate [RHEA:21020]
  Cofactors: FMNH2
  Function: Catalyzes the anti-1,4-elimination of the C-3 phosphate and the C-6 proR hydrogen from 5-enolpyruvylshikimate-3-phosphate (EPSP) to yield chorismate, which is the branch point compound that serves as the starting substrate for the three terminal pathways of aromatic amino acid biosynthesis. This reaction introduces a second double bond into the aromatic ring system.
  Evidence for the pathway: by sequence model
